Regulated operon: yodHI
Species: Bacillus subtilis 168
Database: DBTBS 4.1

Genes
Genes Synonyms Direction Genome position Function COG ID
yodH
+ 2133455..2134156 COG2226H
yodI
+ 2134244..2134495

 

Operon evidence: Genome analysis; downstream genes are on the opposite strand
Reference: Genbank AF015775

Promoters

Binding factor Regulation Location Absolute position Binding seq.(cis-element) Experimental evidence
SigK Promoter -36:+21 2133401..2133457 TCATAAACCTATGTCTTTATACGACATATGATAAGGAAAAAGGAGGATTCGATATTG Eichenberger P, et al. (2004): Race-PCR

Terminator

Terminator sequence Absolute position Position from stop codon Free energy [kcal/mol] Downstream of
ACAATGAAGCCCGCTTATCTAGTGTAAGCGGGCTTTTCATTTTAAATT
        >>>>>>>>>>     <<<<<<<<<<
2134533..2134557
38..62
-18.8
yodI
